Organism: Streptomyces avermitilis (strain ATCC 31267 / DSM 46492 / JCM 5070 / NBRC 14893 / NCIMB 12804 / NRRL 8165 / MA-4680)

Sub-pathway: N-formimidoyl-L-glutamate from L-histidine
Step 1 of 3: Histidine ammonia-lyase, gene hutH (SAV_3325), UniProt Q82I33, EC 4.3.1.3
  L-histidine = trans-urocanate + NH4(+) [RHEA:21232]
  Location: Cytoplasm
  Evidence for the pathway: by sequence model
Step 2 of 3: Urocanate hydratase, gene hutU (SAV_3496), UniProt Q82HL2, EC 4.2.1.49
  4-imidazolone-5-propanoate = trans-urocanate + H2O [RHEA:13101]
  Cofactors: NAD(+)
  Location: Cytoplasm
  Evidence for the pathway: by sequence model
Step 3 of 3: Imidazolonepropionase, gene hutI (SAV_3493), UniProt Q82HL5, EC 3.5.2.7
  4-imidazolone-5-propanoate + H2O = N-formimidoyl-L-glutamate [RHEA:23660]
  Cofactors: Zn(2+), Fe(3+)
  Location: Cytoplasm
  Function: Catalyzes the hydrolytic cleavage of the carbon-nitrogen bond in imidazolone-5-propanoate to yield N-formimidoyl-L-glutamate. It is the third step in the universal histidine degradation pathway.
  Evidence for the pathway: by sequence model

Pathway: L-histidine degradation into L-glutamate (amino-acid degradation) in Streptomyces avermitilis (strain ATCC 31267 / DSM 46492 / JCM 5070 / NBRC 14893 / NCIMB 12804 / NRRL 8165 / MA-4680).
